# polyprenylbenzoate

SwissLipids class SLM:000782320.
Parent class: Prenol Lipids
Formula: (C5H8)nC7H5O3
ChEBI: CHEBI:78396
Lipid structures in the class: 3